Pathway: L-homocysteine biosynthesis
Organism: Burkholderia pseudomallei (strain 668)

Class: Amino-acid biosynthesis

Sub-pathway: L-homocysteine from S-adenosyl-L-homocysteine
Step 1 of 1: Adenosylhomocysteinase, gene ahcY (BURPS668_3838), UniProt A3NER1, EC 3.13.2.1
  S-adenosyl-L-homocysteine + H2O = L-homocysteine + adenosine [RHEA:21708]
  Cofactors: NAD(+)
  Location: Cytoplasm
  Function: May play a key role in the regulation of the intracellular concentration of adenosylhomocysteine.
  Evidence for the pathway: by sequence model
